Caption: Clustered genes (A) and the aflatoxin biosynthetic pathway (B). The generally accepted pathway for aflatoxin and ST biosynthesis is presented in panel B. The corresponding genes and their enzymes involved in each bioconversion step are shown in panel A. The vertical line represents the 82-kb aflatoxin biosynthetic pathway gene cluster and sugar utilization gene cluster in A. parasiticus and A. flavus. The new gene names are given on the left of the vertical line and the old gene names are given on the right. Arrows along the vertical line indicate the direction of gene transcription. The ruler at far left indicates the relative sizes of these genes in kilobases. The ST biosynthetic pathway genes in A. nidulans are indicated at the right of panel B. Arrows in panel B indicate the connections from the genes to the enzymes they encode, from the enzymes to the bioconversion steps they are involved in, and from the intermediates to the products in the aflatoxin bioconversion steps. Abbreviations: NOR, norsolorinic acid; AVN, averantin; HAVN, 5′-hydroxyaverantin; OAVN, oxoaverantin; AVNN, averufanin; AVF, averufin; VHA, versiconal hemiacetal acetate; VAL, versiconal; VERB, versicolorin B; VERA, versicolorin A; DMST, demethylsterigmatocystin; DHDMST, dihydrodemethylsterigmatocystin; ST, sterigmatocystin; DHST, dihydrosterigmatocystin; OMST, O-methylsterigmatocystin; DHOMST, dihydro-O-methylsterigmatocystin; AFB1, aflatoxin B1; AFB2, aflatoxin B2; AFG1, aflatoxin G1; AFG2, aflatoxin G2.
Paper: Clustered Pathway Genes in Aflatoxin Biosynthesis. Jiujiang Yu, et al. Appl Environ Microbiol. 2004 Mar;70(3):1253-1262. PMC368384, F1
Pathway figure: Clustered genes (A) and the aflatoxin biosynthetic pathway (B)
